surinabant
Type: synthetic organic

Targets:
CB1 receptor [CNR1] (antagonist, selective; pKi 8.5; human; PMID 15131245)
CB2 receptor [CNR2] (antagonist; pKi 6.3; human; PMID 15131245)